Ortholog: 3-oxocholoyl-CoA 4-desaturase
KEGG ortholog K15870
Symbol: baiCD
EC: 1.3.1.115

## Pathways
* Secondary bile acid biosynthesis (map00121)

## Functional classification
* Enzymes > 1. Oxidoreductases > 1.3  Acting on the CH-CH group of donors > 1.3.1  With NAD+ or NADP+ as acceptor > 1.3.1.115  3-oxocholoyl-CoA 4-desaturase

## Cross-references
* COG: COG1902

## References
* Kang DJ et al. Clostridium scindens baiCD and baiH genes encode stereo-specific 7alpha/7beta-hydroxy-3-oxo-delta4-cholenoic acid oxidoreductases. Biochim Biophys Acta 1781:16-25 (2008) doi:10.1016/j.bbalip.2007.10.008
